RHEA:45520: phycoerythrocyanin alpha-cysteine-84 phycoviolobilin lyase/isomerase

Enzyme classification: EC 4.4.1.31, phycoerythrocyanin alpha-cysteine-84 phycoviolobilin lyase/isomerase
Equation: phycoviolobilin-L-cysteinyl(84)-[phycoerythrocyanin alpha-subunit] = apo-L-cysteinyl(84)-[phycoerythrocyanin alpha-subunit] + (2R,3E)-phycocyanobilin
Left side:
- phycoviolobilin-L-cysteinyl(84)-[phycoerythrocyanin alpha-subunit]: GENERIC:11250; reactive part S-3-[(2R)-phycoviolobilin]-L-cysteine residue (CHEBI:85288, position 84)
Right side:
- apo-L-cysteinyl(84)-[phycoerythrocyanin alpha-subunit]: GENERIC:11249; reactive part L-cysteine residue (CHEBI:29950, position 84)
- (2R,3E)-phycocyanobilin [(3E)-phycocyanobilin(2−)]: CHEBI:85275; formula C33H36N4O6, charge -2; SMILES C/C=C1C(=C/C2=N/C(=C\c3[nH]c(/C=C4\NC(=O)C(CC)=C4C)c(C)c3CCC(=O)[O-])C(CCC(=O)[O-])=C2C)/NC(=O)[C@@H]/1C
Reaction SMILES (left to right): *N[C@@H](CS[C@H](C)C1=C(C)C(=O)N[C@@]1([H])CC1=N/C(=C\C2=C(CCC(=O)[O-])C(C)=C(/C=C3\NC(=O)C(CC)=C3C)N2)C(CCC(=O)[O-])=C1C)C(*)=O>>*N[C@@H](CS)C(*)=O.C/C=C1C(=C/C2=N/C(=C\C3=C(CCC(=O)[O-])C(C)=C(/C=C4\NC(=O)C(CC)=C4C)N3)C(CCC(=O)[O-])=C2C)/NC(=O)[C@@H]/1C
Status: approved, chemically balanced.
Cross-references: MetaCyc RXN-15988
Comment: The position Cys84 refers to the Nostoc sp. and Mastigocladus laminosus proteins. In other organisms the number may vary slightly.

Literature: PMID:11591166, PMID:10708746, PMID:7759546, PMID:12230566
